Reaction catalysed:
- UMP + diphosphate = 5-phospho-alpha-D-ribose 1-diphosphate + uracil
Rhea reactions: UMP + diphosphate = 5-phospho-alpha-D-ribose 1-diphosphate + uracil (RHEA:13017)
Cofactors recorded on its proteins: Mg(2+) (506)
Pathways recorded on its proteins:
- Pyrimidine metabolism; UMP biosynthesis via salvage pathway; UMP from uracil (507)
- Pyrimidine metabolism; CTP biosynthesis via salvage pathway; CTP from cytidine (3)
- Pyrimidine metabolism; UMP biosynthesis via salvage pathway; UMP from uridine (3)
- Pyrimidine metabolism; UMP biosynthesis via de novo pathway; UMP from orotate (1)

- Metamycoplasma arthritidis (strain 158L3-1) (Mycoplasma arthritidis): upp (B3PM96)
- Metamycoplasma hominis (Mycoplasma hominis): upp (P43049)
- Methanococcus maripaludis (strain C5 / ATCC BAA-1333): upp (A4FYB9)
- Methanococcus maripaludis (strain C6 / ATCC BAA-1332): upp (A9A7A5)
- Methanococcus maripaludis (strain C7 / ATCC BAA-1331): upp (A6VJY4)
- Methanococcus maripaludis (strain DSM 14266 / JCM 13030 / NBRC 101832 / S2 / LL): upp (Q6LZE9)
- Methanococcus vannielii (strain ATCC 35089 / DSM 1224 / JCM 13029 / OCM 148 / SB): upp (A6USD4)
- Methanothermobacter thermautotrophicus (strain ATCC 29096 / DSM 1053 / JCM 10044 / NBRC 100330 / Delta H) (Methanobacterium thermoautotrophicum): upp (O27186)
- Methylibium petroleiphilum (strain ATCC BAA-1232 / LMG 22953 / PM1): upp (A2SGT8)
- Microcystis aeruginosa (strain NIES-843 / IAM M-2473): pyrR (B0JUG8)
- Mycobacterium avium (strain 104): pyrR (A0QI38)
- Mycobacterium bovis (strain ATCC BAA-935 / AF2122/97): pyrR (P65942), upp (P0A659)
- Mycobacterium bovis (strain BCG / Pasteur 1173P2): pyrR (A1KIG8), upp (A1KNZ5)
- Mycobacterium bovis (strain BCG / Tokyo 172 / ATCC 35737 / TMC 1019): pyrR (C1AN24)
- Mycobacterium marinum (strain ATCC BAA-535 / M): pyrR (B2HNE5), upp (B2HDV9)
- Mycobacterium tuberculosis (strain ATCC 25177 / H37Ra): pyrR (A5U281), upp (A5U7Y3)
- Mycobacterium tuberculosis (strain ATCC 25618 / H37Rv): pyrR (P9WHK3), upp (P9WFF3)
- Mycobacterium tuberculosis (strain CDC 1551 / Oshkosh): pyrR (P9WHK2), upp (P9WFF2)
- Mycobacterium ulcerans (strain Agy99): pyrR (A0PPI7)
- Mycobacteroides abscessus (strain ATCC 19977 / DSM 44196 / CCUG 20993 / CIP 104536 / JCM 13569 / NCTC 13031 / TMC 1543 / L948) (Mycobacterium abscessus): upp (B1MFZ1)
- Mycolicibacterium paratuberculosis (strain ATCC BAA-968 / K-10) (Mycobacterium paratuberculosis): pyrR (Q741H6), upp (Q73UD7)
- Mycoplasma capricolum subsp. capricolum (strain California kid / ATCC 27343 / NCTC 10154): upp (Q2ST42)
- Mycoplasma mobile (strain ATCC 43663 / 163K / NCTC 11711) (Mesomycoplasma mobile): upp (Q6KHA6)
- Mycoplasma mycoides subsp. mycoides SC (strain CCUG 32753 / NCTC 10114 / PG1): upp (Q6MS86)
- Mycoplasmoides gallisepticum (strain R(low / passage 15 / clone 2)) (Mycoplasma gallisepticum): upp (Q7NBH2)
- Mycoplasmoides genitalium (strain ATCC 33530 / DSM 19775 / NCTC 10195 / G37) (Mycoplasma genitalium): upp (P47276)
- Mycoplasmoides pneumoniae (strain ATCC 29342 / M129 / Subtype 1) (Mycoplasma pneumoniae): upp (P75081)
- Mycoplasmopsis agalactiae (strain NCTC 10123 / CIP 59.7 / PG2) (Mycoplasma agalactiae): upp (A5IYF5)
- Mycoplasmopsis pulmonis (strain UAB CTIP) (Mycoplasma pulmonis): upp (Q98QP6)
- Myxococcus xanthus (strain DK1622): upp (Q1DG16)
- Natranaerobius thermophilus (strain ATCC BAA-1301 / DSM 18059 / JW/NM-WN-LF): pyrR (B2A2U8), upp (B2A3H5)
- Natronomonas pharaonis (strain ATCC 35678 / DSM 2160 / CIP 103997 / JCM 8858 / NBRC 14720 / NCIMB 2260 / Gabara) (Halobacterium pharaonis): upp (Q3ISU0)
- Neisseria gonorrhoeae (strain ATCC 700825 / FA 1090): upp (Q5F9P0)
- Neisseria gonorrhoeae (strain NCCP11945): upp (B4RK50)
- Neisseria meningitidis serogroup A / serotype 4A (strain DSM 15465 / Z2491): upp (Q9JV58)
- Neisseria meningitidis serogroup B (strain ATCC BAA-335 / MC58): upp (Q9K048)
- Neisseria meningitidis serogroup C (strain 053442): upp (A9M3K6)
- Neisseria meningitidis serogroup C / serotype 2a (strain ATCC 700532 / DSM 15464 / FAM18): upp (A1KT34)
- Nicotiana tabacum (Common tobacco): UPP (P93394)
- Nitratidesulfovibrio vulgaris (strain ATCC 29579 / DSM 644 / CCUG 34227 / NCIMB 8303 / VKM B-1760 / Hildenborough) (Desulfovibrio vulgaris): upp (Q72DA4)
- Nitratidesulfovibrio vulgaris (strain DP4) (Desulfovibrio vulgaris): upp (A1VEW8)
- Nitratidesulfovibrio vulgaris (strain DSM 19637 / Miyazaki F) (Desulfovibrio vulgaris): upp (B8DP34)
- Nitrosococcus oceani (strain ATCC 19707 / BCRC 17464 / JCM 30415 / NCIMB 11848 / C-107): pyrR (Q3JE54)
- Nocardia farcinica (strain IFM 10152): upp (Q5Z187)
- Nocardioides sp. (strain ATCC BAA-499 / JS614): upp (A1SDD5)
- Nostoc punctiforme (strain ATCC 29133 / PCC 73102): pyrR (B2IWH8)
- Nostoc sp. (strain PCC 7120 / SAG 25.82 / UTEX 2576): pyrR (Q8YV98), upp (Q8YVB5)
- Oceanobacillus iheyensis (strain DSM 14371 / CIP 107618 / JCM 11309 / KCTC 3954 / HTE831): pyrR (Q8CXH9), upp (Q8EM74)
- Oenococcus oeni (strain ATCC BAA-331 / PSU-1): upp (Q04DP1)
- Oleidesulfovibrio alaskensis (strain ATCC BAA-1058 / DSM 17464 / G20) (Desulfovibrio alaskensis): upp (Q311Z9)
- Paenarthrobacter aurescens (strain TC1): upp (A1R2Y2)
- Paraburkholderia phymatum (strain DSM 17167 / CIP 108236 / LMG 21445 / STM815) (Burkholderia phymatum): upp (B2JE33)
- Paraburkholderia phytofirmans (strain DSM 17436 / LMG 22146 / PsJN) (Burkholderia phytofirmans): upp (B2T2A6)
- Paraburkholderia xenovorans (strain LB400): upp (Q142L5)
- Paracoccus denitrificans (strain Pd 1222): upp (A1B467)
- Pasteurella multocida (strain Pm70): pyrR (Q9CLL7), upp (Q9CPL8)
- Pectobacterium atrosepticum (strain SCRI 1043 / ATCC BAA-672) (Erwinia carotovora subsp. atroseptica): upp (Q6D7S0)
- Pectobacterium carotovorum subsp. carotovorum (strain PC1): upp (C6DBR1)
- Pediococcus pentosaceus (strain ATCC 25745 / CCUG 21536 / LMG 10740 / 183-1w): pyrR (Q03FM3), upp (Q03EK5)
- Pelobacter propionicus (strain DSM 2379 / NBRC 103807 / OttBd1): upp (A1AMK6)
- Pelotomaculum thermopropionicum (strain DSM 13744 / JCM 10971 / SI): pyrR (A5D172)
- Photobacterium profundum (strain SS9): upp (Q6LN74)
- Photorhabdus laumondii subsp. laumondii (strain DSM 15139 / CIP 105565 / TT01) (Photorhabdus luminescens subsp. laumondii): upp (Q7N3F8)
- Picosynechococcus sp. (strain ATCC 27264 / PCC 7002 / PR-6) (Agmenellum quadruplicatum): pyrR (B1XP88)
- Polaromonas naphthalenivorans (strain CJ2): upp (A1VN11)
- Porphyromonas gingivalis (strain ATCC 33277 / DSM 20709 / CIP 103683 / JCM 12257 / NCTC 11834 / 2561): upp (B2RIV3)
- Porphyromonas gingivalis (strain ATCC BAA-308 / W83): upp (P0C939)
- Proteus mirabilis (strain HI4320): upp (B4EY88)
- Pseudarthrobacter chlorophenolicus (strain ATCC 700700 / DSM 12829 / CIP 107037 / JCM 12360 / KCTC 9906 / NCIMB 13794 / A6) (Arthrobacter chlorophenolicus): upp (B8HCL2)
- Pseudoalteromonas atlantica (strain T6c / ATCC BAA-1087): upp (Q15ZS0)
- Pseudoalteromonas translucida (strain TAC 125): upp (Q3IC38)
- Pseudomonas aeruginosa (strain ATCC 15692 / DSM 22644 / CIP 104116 / JCM 14847 / LMG 12228 / 1C / PRS 101 / PAO1): pyrR (Q9X6W6), upp (Q9HVE6)
- Pseudomonas aeruginosa (strain LESB58): pyrR (B7V3Z0), upp (B7V0J2)
- Pseudomonas aeruginosa (strain UCBPP-PA14): pyrR (Q02U09), upp (Q02G28)
- Pseudomonas entomophila (strain DSM 28517 / CCUG 61470 / CECT 7985 / L48): pyrR (Q1I3U3), upp (Q1IEV9)
- Pseudomonas fluorescens: pyrR (Q9F4I7)
- Pseudomonas fluorescens (strain ATCC BAA-477 / NRRL B-23932 / Pf-5): pyrR (Q4K4E3), upp (Q4K6B5)
- Pseudomonas fluorescens (strain Pf0-1): upp (Q3K6Y9)
- Pseudomonas fluorescens (strain SBW25): upp (C3KAJ8)
- Pseudomonas paraeruginosa (strain DSM 24068 / PA7) (Pseudomonas aeruginosa (strain PA7)): pyrR (A6UYL3), upp (A6VC42)
- Pseudomonas putida (Arthrobacter siderocapsulatus): pyrR (Q9Z441)
- Pseudomonas putida (strain ATCC 47054 / DSM 6125 / CFBP 8728 / NCIMB 11950 / KT2440): upp (Q88PV2)
- Pseudomonas putida (strain ATCC 700007 / DSM 6899 / JCM 31910 / BCRC 17059 / LMG 24140 / F1): upp (A5VYH8)
- Pseudomonas putida (strain GB-1): pyrR (B0KM22), upp (B0KNF7)
- Pseudomonas putida (strain W619): pyrR (B1J356), upp (B1JEN1)
- Pseudomonas savastanoi pv. phaseolicola (strain 1448A / Race 6) (Pseudomonas syringae pv. phaseolicola (strain 1448A / Race 6)): pyrR (Q48P92), upp (Q48MT3)
- Pseudomonas syringae pv. syringae (strain B728a): pyrR (Q4ZZ69), upp (Q4ZXU7)
- Pseudomonas syringae pv. tomato (strain ATCC BAA-871 / DC3000): pyrR (Q87VA0), upp (Q888A0)
- Psychromonas ingrahamii (strain DSM 17664 / CCUG 51855 / 37): upp (A1SVA9)
- Pyrobaculum aerophilum (strain ATCC 51768 / DSM 7523 / JCM 9630 / CIP 104966 / NBRC 100827 / IM2): upp (Q8ZWV9)
- Pyrobaculum arsenaticum (strain DSM 13514 / JCM 11321 / PZ6): upp (A4WMQ7)
- Pyrobaculum islandicum (strain DSM 4184 / JCM 9189 / GEO3): upp (A1RV13)
- Pyrococcus abyssi (strain GE5 / Orsay): upp (Q9V0K1)
- Pyrococcus furiosus (strain ATCC 43587 / DSM 3638 / JCM 8422 / Vc1): upp (Q8U1G7)
- Ralstonia nicotianae (strain ATCC BAA-1114 / GMI1000) (Ralstonia solanacearum): pyrR (Q8Y1L3), upp (Q8XXC7)
- Ralstonia pickettii (strain 12J): upp (B2U8Z0)
- Renibacterium salmoninarum (strain ATCC 33209 / DSM 20767 / JCM 11484 / NBRC 15589 / NCIMB 2235): upp (A9WLN5)
- Rhizobium etli (strain CIAT 652): upp (B3PXN0)
- Rhizobium johnstonii (strain DSM 114642 / LMG 32736 / 3841) (Rhizobium leguminosarum bv. viciae): upp (Q1MMV8)
- Rhizobium leguminosarum bv. trifolii (strain WSM2304): upp (B5ZXI2)
- Rhizobium meliloti (strain 1021) (Ensifer meliloti) (Sinorhizobium meliloti): upp (Q92T49)
- Rhizobium rhizogenes (strain K84 / ATCC BAA-868) (Agrobacterium radiobacter): upp (B9J6V7)
- Rhodococcus jostii (strain RHA1): upp (Q0SK44)
- Rhodococcus opacus (strain B4): upp (C1ARF7)
- Rhodospirillum centenum (strain ATCC 51521 / SW): upp (B6IW12)
- Roseiflexus castenholzii (strain DSM 13941 / HLO8): pyrR (A7NLW5), upp (A7NRA6)
- Roseiflexus sp. (strain RS-1): pyrR (A5UX79), upp (A5UQV0)
- Rubrobacter xylanophilus (strain DSM 9941 / JCM 11954 / NBRC 16129 / PRD-1): pyrR (Q1AVY5)
- Ruminiclostridium cellulolyticum (strain ATCC 35319 / DSM 5812 / JCM 6584 / H10) (Clostridium cellulolyticum): upp (B8I567)
- Saccharolobus islandicus (strain L.S.2.15 / Lassen #1) (Sulfolobus islandicus): upp (C3MRJ6)
- Saccharolobus islandicus (strain M.14.25 / Kamchatka #1) (Sulfolobus islandicus): upp (C3MY92)
- Saccharolobus islandicus (strain M.16.27) (Sulfolobus islandicus): upp (C3MZM1)
- Saccharolobus islandicus (strain M.16.4 / Kamchatka #3) (Sulfolobus islandicus): upp (C4KIV1)
- Saccharolobus islandicus (strain Y.G.57.14 / Yellowstone #1) (Sulfolobus islandicus): upp (C3N7P3)
- Saccharolobus islandicus (strain Y.N.15.51 / Yellowstone #2) (Sulfolobus islandicus): upp (C3NFT0)
- Saccharolobus solfataricus (strain ATCC 35092 / DSM 1617 / JCM 11322 / P2) (Sulfolobus solfataricus): upp (Q980Q4)
- Saccharomyces cerevisiae (strain ATCC 204508 / S288c) (Baker's yeast): FUR1 (P18562)
- Salinibacter ruber (strain DSM 13855 / M31): upp (Q2S320)
- Salmonella agona (strain SL483): upp (B5F173)
- Salmonella arizonae (strain ATCC BAA-731 / CDC346-86 / RSK2980): upp (A9MHP1)
- Salmonella choleraesuis (strain SC-B67): upp (Q57LL1)
- Salmonella dublin (strain CT_02021853): upp (B5FQJ0)
- Salmonella enteritidis PT4 (strain P125109): upp (B5R560)
- Salmonella gallinarum (strain 287/91 / NCTC 13346): upp (B5RCX0)
- Salmonella heidelberg (strain SL476): upp (B4TD73)
- Salmonella newport (strain SL254): upp (B4T0M7)
- Salmonella paratyphi A (strain AKU_12601): upp (B5BB06)
- Salmonella paratyphi A (strain ATCC 9150 / SARB42): upp (Q5PNJ7)
- Salmonella paratyphi B (strain ATCC BAA-1250 / SPB7): upp (A9N2Y1)
- Salmonella paratyphi C (strain RKS4594): upp (C0PYQ8)
- Salmonella schwarzengrund (strain CVM19633): upp (B4TR74)
- Salmonella typhi: upp (P0A2M6)
- Salmonella typhimurium (strain LT2 / SGSC1412 / ATCC 700720): upp (P0A2M5)
- Schizosaccharomyces pombe (strain 972 / ATCC 24843) (Fission yeast): SPAC1B3.01c (O13867), SPAC1399.04c (Q9HE15), urg2 (Q9US43)
- Shewanella amazonensis (strain ATCC BAA-1098 / SB2B): upp (A1S7E5)
- Shewanella baltica (strain OS155 / ATCC BAA-1091): upp (A3D3D2)
- Shewanella baltica (strain OS185): upp (A6WM35)
- Shewanella baltica (strain OS195): upp (A9KY39)
- Shewanella baltica (strain OS223): upp (B8EAL3)
- Shewanella denitrificans (strain OS217 / ATCC BAA-1090 / DSM 15013): upp (Q12MF1)
- Shewanella frigidimarina (strain NCIMB 400): upp (Q084L0)
- Shewanella halifaxensis (strain HAW-EB4): upp (B0TPW8)
- Shewanella loihica (strain ATCC BAA-1088 / PV-4): upp (A3QD33)
- Shewanella oneidensis (strain ATCC 700550 / JCM 31522 / CIP 106686 / LMG 19005 / NCIMB 14063 / MR-1): upp (Q8EDI9)
- Shewanella pealeana (strain ATCC 700345 / ANG-SQ1): upp (A8H5Q9)
- Shewanella piezotolerans (strain WP3 / JCM 13877): upp (B8CN81)
- Shewanella putrefaciens (strain CN-32 / ATCC BAA-453): upp (A4Y5T9)
- Shewanella sediminis (strain HAW-EB3): upp (A8FUD4)
- Shewanella sp. (strain ANA-3): upp (A0KYA2)
- Shewanella sp. (strain MR-4): upp (Q0HHL7)
- Shewanella sp. (strain MR-7): upp (Q0HTW9)
- Shewanella sp. (strain W3-18-1): upp (A1RKQ4)
- Shewanella woodyi (strain ATCC 51908 / MS32): upp (B1KIG8)
- Shigella boydii serotype 18 (strain CDC 3083-94 / BS512): upp (B2TXS3)
- Shigella flexneri: upp (P0A8F3)
- Shigella flexneri serotype 5b (strain 8401): upp (Q0T222)
- Shouchella clausii (strain KSM-K16) (Alkalihalobacillus clausii): upp (Q5WB67)
- Sinorhizobium fredii (strain NBRC 101917 / NGR234): upp (C3MBH2)
- Sinorhizobium medicae (strain WSM419) (Ensifer medicae): upp (A6UET4)
- Sodalis glossinidius (strain morsitans): upp (Q2NS69)
- Solidesulfovibrio magneticus (strain ATCC 700980 / DSM 13731 / RS-1) (Desulfovibrio magneticus): upp (C4XJX5)
- Staphylococcus aureus (strain COL): pyrR (Q5HGN4), upp (Q5HE88)
- Staphylococcus aureus (strain JH1): pyrR (A6U117), upp (A6U3J7)
- Staphylococcus aureus (strain JH9): pyrR (A5IS83), upp (A5IUQ7)
- Staphylococcus aureus (strain MRSA252): pyrR (Q6GHN7), upp (Q6GEW3)
- Staphylococcus aureus (strain MSSA476): pyrR (Q6GA15), upp (Q6G7J8)
- Staphylococcus aureus (strain MW2): pyrR (P65945), upp (P67397)
- Staphylococcus aureus (strain Mu3 / ATCC 700698): pyrR (A7X1E5), upp (A7X4V6)
- Staphylococcus aureus (strain Mu50 / ATCC 700699): pyrR (P65943), upp (P67395)
- Staphylococcus aureus (strain N315): pyrR (P65944), upp (P67396)
- Staphylococcus aureus (strain NCTC 8325 / PS 47): pyrR (Q2FZ77), upp (Q2FWE6)
- Staphylococcus aureus (strain Newman): pyrR (A6QG99), upp (A6QIV6)
- Staphylococcus aureus (strain USA300 / TCH1516): pyrR (A8Z3N5), upp (A8YY79)
- Staphylococcus aureus (strain USA300): pyrR (Q2FHP0), upp (Q2FF16)
- Staphylococcus aureus (strain bovine RF122 / ET3-1): pyrR (Q2YXH0), upp (Q2YUJ2)
- Staphylococcus carnosus (strain TM300): pyrR (B9DPQ3), upp (B9DMF2)
- Staphylococcus epidermidis (strain ATCC 12228 / FDA PCI 1200): pyrR (Q8CPJ9), upp (Q8CRN4)
- Staphylococcus epidermidis (strain ATCC 35984 / DSM 28319 / BCRC 17069 / CCUG 31568 / BM 3577 / RP62A): pyrR (Q5HPZ3), upp (Q5HMB1)
- Staphylococcus haemolyticus (strain JCSC1435): pyrR (Q4L5Q0), upp (Q4L7Z3)
- Staphylococcus saprophyticus subsp. saprophyticus (strain ATCC 15305 / DSM 20229 / NCIMB 8711 / NCTC 7292 / S-41): pyrR (Q49WX9), upp (Q49Z59)
- Stenotrophomonas maltophilia (strain K279a): upp (B2FLX2)
- Stenotrophomonas maltophilia (strain R551-3): upp (B4SS22)
- Streptococcus agalactiae serotype III (strain NEM316): pyrR (Q8E4G7), upp (P67398)
- Streptococcus agalactiae serotype Ia (strain ATCC 27591 / A909 / CDC SS700): pyrR (Q3K0E8), upp (Q3JZU9)
- Streptococcus agalactiae serotype V (strain ATCC BAA-611 / 2603 V/R): pyrR (Q8DYV9), upp (P67399)
- Streptococcus equi subsp. equi (strain 4047): pyrR (C0M760), upp (C0M7M9)
- Streptococcus equi subsp. zooepidemicus (strain H70): pyrR (C0ME81), upp (C0MGT4)
- Streptococcus equi subsp. zooepidemicus (strain MGCS10565): pyrR (B4U3B2), upp (B4U4M9)
- Streptococcus gordonii (strain Challis / ATCC 35105 / BCRC 15272 / CH1 / DL1 / V288): pyrR (A8AX86), upp (A8AYQ0)
- Streptococcus mutans serotype c (strain ATCC 700610 / UA159): pyrR (Q8DUP7), upp (Q8DST6)
- Streptococcus pneumoniae (strain 70585): pyrR (C1C7Q6)
- Streptococcus pneumoniae (strain ATCC 700669 / Spain 23F-1): pyrR (B8ZJU2)
- Streptococcus pneumoniae (strain ATCC BAA-255 / R6): pyrR (P65947), upp (Q8DQI3)
- Streptococcus pneumoniae (strain CGSP14): pyrR (B2IQ70)
- Streptococcus pneumoniae (strain Hungary19A-6): pyrR (B1IC68)
- Streptococcus pneumoniae (strain JJA): pyrR (C1CEN2)
- Streptococcus pneumoniae (strain P1031): pyrR (C1CL12)
- Streptococcus pneumoniae (strain Taiwan19F-14): pyrR (C1CR28)
- Streptococcus pneumoniae serotype 19F (strain G54): pyrR (B5E515)
- Streptococcus pneumoniae serotype 2 (strain D39 / NCTC 7466): pyrR (Q04K45)
- Streptococcus pneumoniae serotype 4 (strain ATCC BAA-334 / TIGR4): pyrR (P65946), upp (Q97RQ3)
- Streptococcus pyogenes serotype M1: pyrR (Q9A0D0), upp (P67400)
- Streptococcus pyogenes serotype M12 (strain MGAS2096): pyrR (Q1JCF0)
- Streptococcus pyogenes serotype M12 (strain MGAS9429): pyrR (Q1JMD0), upp (Q1JN85)
- Streptococcus pyogenes serotype M18 (strain MGAS8232): pyrR (P59013), upp (P67402)
- Streptococcus pyogenes serotype M2 (strain MGAS10270): upp (Q1JID6)
- Streptococcus pyogenes serotype M28 (strain MGAS6180): pyrR (Q48U73), upp (Q48V26)
- Streptococcus pyogenes serotype M3 (strain ATCC BAA-595 / MGAS315): pyrR (P0DD74), upp (P0DH34)
- Streptococcus pyogenes serotype M3 (strain SSI-1): pyrR (P0DD75), upp (P0DH35)
- Streptococcus pyogenes serotype M4 (strain MGAS10750): pyrR (Q1J796), upp (Q1J888)
- Streptococcus pyogenes serotype M49 (strain NZ131): pyrR (B5XKV8), upp (B5XJZ7)
- Streptococcus pyogenes serotype M5 (strain Manfredo): pyrR (A2RF64), upp (A2RG73)
- Streptococcus pyogenes serotype M6 (strain ATCC BAA-946 / MGAS10394): pyrR (Q5XCS1), upp (Q5XDM5)
- Streptococcus salivarius: upp (P36399)
- Streptococcus sanguinis (strain SK36): pyrR (A3CNI9), upp (A3CPK9)
- Streptococcus suis (strain 05ZYH33): pyrR (A4VUG6), upp (A4VWM9)
- Streptococcus suis (strain 98HAH33): pyrR (A4W0Q9)
- Streptococcus thermophilus (strain ATCC BAA-250 / LMG 18311): upp (Q5M5U5)
- Streptococcus thermophilus (strain ATCC BAA-491 / LMD-9): pyrR (Q03LU2), upp (Q03M79)
- Streptococcus thermophilus (strain CNRZ 1066): pyrR (Q5M0X3), upp (Q5M1A9)
- Streptococcus uberis (strain ATCC BAA-854 / 0140J): pyrR (B9DU60), upp (B9DTU7)
- Streptomyces avermitilis (strain ATCC 31267 / DSM 46492 / JCM 5070 / NBRC 14893 / NCIMB 12804 / NRRL 8165 / MA-4680): upp (Q82FS4)
- Streptomyces coelicolor (strain ATCC BAA-471 / A3(2) / M145): pyrR (Q9KXR1), upp (Q9AK76)
- Streptomyces griseus subsp. griseus (strain JCM 4626 / CBS 651.72 / NBRC 13350 / KCC S-0626 / ISP 5235): upp (B1VNY5)
- Stutzerimonas stutzeri (strain A1501) (Pseudomonas stutzeri): upp (A4VPB2)
- Sulfolobus acidocaldarius (strain ATCC 33909 / DSM 639 / JCM 8929 / NBRC 15157 / NCIMB 11770): upp (Q4JAV0)
- Sulfurisphaera tokodaii (strain DSM 16993 / JCM 10545 / NBRC 100140 / 7) (Sulfolobus tokodaii): upp (Q975Z7)
- Symbiobacterium thermophilum (strain DSM 24528 / JCM 14929 / IAM 14863 / T): upp (Q67TC9)
- Synechococcus elongatus (strain ATCC 33912 / PCC 7942 / FACHB-805) (Anacystis nidulans R2): upp (Q31MH4)
- Synechococcus sp. (strain ATCC 27144 / PCC 6301 / SAUG 1402/1) (Anacystis nidulans): upp (Q5MZF4)
- Synechococcus sp. (strain JA-2-3B'a(2-13)) (Cyanobacteria bacterium Yellowstone B-Prime): pyrR (Q2JJ22)
- Synechococcus sp. (strain JA-3-3Ab) (Cyanobacteria bacterium Yellowstone A-Prime): pyrR (Q2JX67)
- Synechocystis sp. (strain ATCC 27184 / PCC 6803 / Kazusa): pyrR (Q55758), upp (P72753)
- Syntrophobacter fumaroxidans (strain DSM 10017 / MPOB): pyrR (A0LH56)
- Thermoanaerobacter pseudethanolicus (strain ATCC 33223 / 39E) (Clostridium thermohydrosulfuricum): pyrR (B0KA38), upp (B0K7G1)
- Thermoanaerobacter sp. (strain X514): pyrR (B0K2F0), upp (B0K1G2)
- Thermococcus gammatolerans (strain DSM 15229 / JCM 11827 / EJ3): upp (C5A6P6)
- Thermococcus kodakarensis (strain ATCC BAA-918 / JCM 12380 / KOD1) (Pyrococcus kodakaraensis (strain KOD1)): upp (Q5JGQ6)
- Thermococcus onnurineus (strain NA1): upp (B6YTB2)
- Thermococcus sibiricus (strain DSM 12597 / MM 739): upp (C6A3U9)
- Thermosipho africanus (strain TCF52B): upp (B7IDR9)
- Thermosipho melanesiensis (strain DSM 12029 / CIP 104789 / BI429): upp (A6LMU0)
- Thermosynechococcus vestitus (strain NIES-2133 / IAM M-273 / BP-1): pyrR (Q8DGJ7)
- Thermotoga maritima (strain ATCC 43589 / DSM 3109 / JCM 10099 / NBRC 100826 / MSB8): upp (Q9WZI0)
- Thermotoga neapolitana (strain ATCC 49049 / DSM 4359 / NBRC 107923 / NS-E): upp (B9KAQ6)
- Thermotoga petrophila (strain ATCC BAA-488 / DSM 13995 / JCM 10881 / RKU-1): upp (A5IJ64)
- Thermotoga sp. (strain RQ2): upp (B1L7Y5)
- Thermus aquaticus: pyrR (P96078)
- Thermus thermophilus (strain ATCC 27634 / DSM 579 / HB8): pyrR (Q5SK65), upp (Q5SIQ7)
- Thermus thermophilus (strain ATCC BAA-163 / DSM 7039 / HB27): pyrR (Q72KT9), upp (Q72J35)
- Tolumonas auensis (strain DSM 9187 / NBRC 110442 / TA 4): upp (C4LC66)
- Toxoplasma gondii: uprt (Q26998)
- Treponema pallidum (strain DSM 117211 / Nichols): upp (O83462)
- Trichlorobacter lovleyi (strain ATCC BAA-1151 / DSM 17278 / SZ) (Geobacter lovleyi): upp (B3E677)
- Trichormus variabilis (strain ATCC 29413 / PCC 7937) (Anabaena variabilis): pyrR (Q3M8F0)
- Ureaplasma parvum serovar 3 (strain ATCC 27815 / 27 / NCTC 11736): upp (B1AIA5)
- Ureaplasma parvum serovar 3 (strain ATCC 700970): upp (Q9PR28)
- Ureaplasma urealyticum serovar 10 (strain ATCC 33699 / Western): upp (B5ZAU8)
- Variovorax paradoxus (strain S110): upp (C5CLM9)
- Verminephrobacter eiseniae (strain EF01-2): upp (A1WQN5)
- Vibrio cholerae serotype O1 (strain ATCC 39315 / El Tor Inaba N16961): upp (Q9KPY7)
- Vibrio cholerae serotype O1 (strain ATCC 39541 / Classical Ogawa 395 / O395): upp (A5F642)
- Vibrio cholerae serotype O1 (strain M66-2): upp (C3LPM9)
- Vibrio parahaemolyticus serotype O3:K6 (strain RIMD 2210633): upp (Q87MH1)
- Vibrio vulnificus (strain YJ016): upp (Q7MIK2)
- Wolinella succinogenes (strain ATCC 29543 / DSM 1740 / CCUG 13145 / JCM 31913 / LMG 7466 / NCTC 11488 / FDC 602W) (Vibrio succinogenes): upp (Q7M8H6)
- Xanthomonas campestris pv. campestris (strain 8004): upp (Q4UVY0)
- Xanthomonas campestris pv. campestris (strain ATCC 33913 / DSM 3586 / NCPPB 528 / LMG 568 / P 25): upp (Q9RBJ3)
- Xanthomonas campestris pv. campestris (strain B100): upp (B0RRQ3)
- Xanthomonas citri pv. citri (strain 306): upp (P59001)
- Xanthomonas euvesicatoria pv. vesicatoria (strain 85-10) (Xanthomonas campestris pv. vesicatoria): upp (Q3BS29)
- Xanthomonas oryzae pv. oryzae (strain MAFF 311018): upp (Q2P2V7)
- Yersinia enterocolitica serotype O:8 / biotype 1B (strain NCTC 13174 / 8081): upp (A1JKZ8)
- Yersinia pestis: upp (Q8ZCX9)
- Yersinia pestis (strain Pestoides F): upp (A4TMP2)
- Yersinia pestis bv. Antiqua (strain Angola): upp (A9QZW6)
- Yersinia pestis bv. Antiqua (strain Antiqua): upp (Q1C5P3)
- Yersinia pestis bv. Antiqua (strain Nepal516): upp (Q1CK39)
- Yersinia pseudotuberculosis serotype I (strain IP32953): upp (Q668E6)
- Yersinia pseudotuberculosis serotype IB (strain PB1/+): upp (B2K9J9)
- Yersinia pseudotuberculosis serotype O:1b (strain IP 31758): upp (A7FG38)
- Yersinia pseudotuberculosis serotype O:3 (strain YPIII): upp (B1JSF5)

This is EC 2.4.2.9, uracil phosphoribosyltransferase.
Other names: UMP diphosphorylase; UMP pyrophosphorylase
Class: Transferases (EC 2.-.-.-) > Glycosyltransferases (EC 2.4.-.-) > Pentosyltransferases (EC 2.4.2.-) (part 2 of 2)
